Organism: Homo sapiens

Receptors in cell-cell communication lists:
GNRHR (Gonadotropin-releasing hormone receptor): listed by CellPhoneDB v5, OmniPath ligrecextra; ligand-receptor

Ligand: NSMF
Protein name: NMDA receptor synaptonuclear signaling and neuronal migration factor